Organism: Homo sapiens
Source: DisGeNet, disease

Members (3):
1. FASLG, LPL, USF1

Category: Hyperlipidemia, Familial Combined